MNXR163027: Thioredoxin reductase(Glutathione)

Reaction: glutathione disulfide (MNXM1371191) + Thioredoxin (MNXM741334) = 2 glutathione (MNXM490899) + thioredoxin disulfide (MNXM729076)
Not balanced or not checked.
Compounds:
- glutathione disulfide (MNXM1371191; chebi:58297), C20H30N6O12S2, charge -2, SMILES [NH3+][C@@H](CCC(=O)N[C@@H](CSSC[C@H](NC(=O)CC[C@H]([NH3+])C(=O)[O-])C(=O)NCC(=O)[O-])C(=O)NCC(=O)[O-])C(=O)[O-]
- Thioredoxin (MNXM741334; keggC:C00342), C10H14N4O4S2*4, charge 0, SMILES [*]N[C@@H](CS)C(=O)N[C@@H]([*])C(=O)N[C@@H]([*])C(=O)N[C@@H](CS)C([*])=O
- glutathione (MNXM490899; chebi:57925), C10H16N3O6S, charge -1, SMILES [NH3+][C@@H](CCC(=O)N[C@@H](CS)C(=O)NCC(=O)[O-])C(=O)[O-]
- thioredoxin disulfide (MNXM729076; chebi:18191), C6H8N2O2S2*4, charge 0, SMILES [*]N[C@@H](CSSC[C@H](N[*])C([*])=O)C([*])=O

The same reaction in each source database:
- BiGG TRDR4 (Thioredoxin reductase(Glutathione)): 2 Reduced glutathione + Oxidized thioredoxin = Oxidized glutathione + Reduced thioredoxin
- BiGG TRDR4m (Thioredoxin reductase(Glutathione)): 2 Reduced glutathione + Oxidized thioredoxin = Oxidized glutathione + Reduced thioredoxin
